MNXR205003: reaction in the MetaNetX namespace

Reaction: adenosine 3',5'-bisphosphate (MNXM1103458) + sulfochenodeoxycholate (MNXM1560471) + H(+) (MNXM1) = 3'-phosphoadenylyl sulfate (MNXM1104555) + chenodeoxycholate (MNXM727182)
Mass and charge balanced.
Compounds:
- adenosine 3',5'-bisphosphate (MNXM1103458; chebi:58343), C10H11N5O10P2, charge -4, SMILES NC1=NC=NC2=C1N=CN2[C@@H]1O[C@H](COP(=O)([O-])[O-])[C@@H](OP(=O)([O-])[O-])[C@H]1O
- sulfochenodeoxycholate (MNXM1560471; vmhM:HC02220), C24H38O7S, charge -2, SMILES C[C@H](CCC(=O)[O-])[C@H]1CC[C@H]2C3C(O)C[C@@H]4C[C@H](OS(=O)(=O)[O-])CCC4(C)[C@H]3CCC12C
- H(+) (MNXM1; mnx:PROTON), H, charge 1, SMILES [H+]
- 3'-phosphoadenylyl sulfate (MNXM1104555; chebi:58339), C10H11N5O13P2S, charge -4, SMILES NC1=NC=NC2=C1N=CN2[C@@H]1O[C@H](COP(=O)([O-])OS(=O)(=O)[O-])[C@@H](OP(=O)([O-])[O-])[C@H]1O
- chenodeoxycholate (MNXM727182; chebi:36234), C24H39O4, charge -1, SMILES C[C@H](CCC(=O)[O-])[C@H]1CC[C@H]2[C@@H]3[C@H](O)C[C@@H]4C[C@H](O)CC[C@]4(C)[C@H]3CC[C@]12C

The same reaction in each source database:
- VMH HC02220c: Phosphoadenosine phosphosulfate + chenodeoxycholate => h + adenosine 3,5-bismonophosphate(4-) + sulfochenodeoxycholate
